1'-[1,2-di-(9Z,12Z-octadecadienoyl)-sn-glycero-3-phospho]-3'-[1-(9Z,12Z-octadecadienoyl)-2-(9Z-octadecenoyl)-sn-glycero-3-phospho]-glycerol (cpd41216) in ModelSEED biochemistry

formula C81H142O17P2, charge -2; SMILES CCCCC/C=C\C/C=C\CCCCCCCC(=O)OC[C@H](COP(=O)([O-])OCC(O)COP(=O)([O-])OC[C@@H](COC(=O)CCCCCCC/C=C\C/C=C\CCCCC)OC(=O)CCCCCCC/C=C\CCCCCCCC)OC(=O)CCCCCCC/C=C\C/C=C\CCCCC; InChIKey WSEKMBMSQDAXBT-NBWTYSCASA-L

Synonyms: (2R)-2,3-bis[(9Z,12Z)-octadeca-9,12-dienoyloxy]propyl 2-hydroxypropane-1,3-diyl (2R)-3-[(9Z,12Z)-octadeca-9,12-dienoyloxy]-2-[(9Z)-octadec-9-enoyloxy]propyl bis(phosphate); 1'-[1,2-dilinoleoyl-sn-glycero-3-phospho]-3'-[1-linoleoyl-2-oleoyl-sn-glycero-3-phospho]-glycerol(2-); 1,1',2-trilinoleoyl-2'-oleoyl CL(2-); CL(18:2(9Z,12Z)/18:2(9Z,12Z)/18:2(9Z,12Z)/18:1(9Z))(2-)

ChEBI 83582

Formed in:
- Oleoyl-CoA + 1'-[1,2-di-(9Z,12Z-octadecadienoyl)-sn-glycero-3-phospho]-3'-[1-(9Z,12Z-octadecadienoyl)-sn-glycero-3-phospho]-glycerol <=> CoA + 1'-[1,2-di-(9Z,12Z-octadecadienoyl)-sn-glycero-3-phospho]-3'-[1-(9Z,12Z-octadecadienoyl)-2-(9Z-octadecenoyl)-sn-glycero-3-phospho]-glycerol (rxn51771)
- 1',3'-bis-[1,2-di-(9Z,12Z-octadecadienoyl)-sn-glycero-3-phospho]-glycerol + 1'-[1-(9Z,12Z-octadecadienoyl)-2-(9Z-octadecenoyl)-sn-glycero-3-phospho]-3'-[1-(9Z,12Z-octadecadienoyl)-sn-glycero-3-phospho]-glycerol <=> 1'-[1,2-di-(9Z,12Z-octadecadienoyl)-sn-glycero-3-phospho]-3'-[1-(9Z,12Z-octadecadienoyl)-sn-glycero-3-phospho]-glycerol + 1'-[1,2-di-(9Z,12Z-octadecadienoyl)-sn-glycero-3-phospho]-3'-[1-(9Z,12Z-octadecadienoyl)-2-(9Z-octadecenoyl)-sn-glycero-3-phospho]-glycerol (rxn51798)
- 1,2-(9Z-octadecenoyl)-sn-glycero-3-phosphocholine + 1'-[1,2-di-(9Z,12Z-octadecadienoyl)-sn-glycero-3-phospho]-3'-[1-(9Z,12Z-octadecadienoyl)-sn-glycero-3-phospho]-glycerol <=> 1-Oleoylglycerophosphocholine + 1'-[1,2-di-(9Z,12Z-octadecadienoyl)-sn-glycero-3-phospho]-3'-[1-(9Z,12Z-octadecadienoyl)-2-(9Z-octadecenoyl)-sn-glycero-3-phospho]-glycerol (rxn56408)